MNXR169045: reaction in the MetaNetX namespace

Reaction: a hexanoate ester (MNXM156549) + H2O (WATER) = hexanoate (MNXM1653) + an aliphatic alcohol (MNXM94387)
Not balanced or not checked.
Compounds:
- a hexanoate ester (MNXM156549; chebi:87656), C6H11O2*, charge 0, SMILES [*]OC(=O)CCCCC
- H2O (WATER; mnx:WATER), H2O, charge 0, SMILES [H]O[H]
- hexanoate (MNXM1653; chebi:17120), C6H11O2, charge -1, SMILES CCCCCC(=O)[O-]
- an aliphatic alcohol (MNXM94387; chebi:2571), H4O*, charge 0, SMILES [H]O[*]([H])([H])[H]

The same reaction in each source database:
- Rhea 47352: a hexanoate ester + H2O = an aliphatic alcohol + hexanoate + H(+)
